Relations of Homo sapiens MIR149 in Comparative Toxicogenomics Database, through Pathway Commons
Pathway Commons computed the links between genes from records about chemicals. Many just mean that two genes share a chemical or a treatment in the cited papers.

MIR149 changes the state of AHR [PMID 18180859, 29724254, 32376357, 34331613]; AR [PMID 12970580, 24555532, 34331613]; AREG [PMID 22820758, 23159501, 23548138, 34331613]; ATF6 [PMID 19675143, 20554909, 34331613]; BAK1 [PMID 28189646, 34331613]; BCL2L1 [PMID 28189646, 34331613]; BID [PMID 12576300, 17265450, 34331613]; CASP1 [PMID 28814068, 30878009, 31313453, 31836503, 33159583, 34147136 and 2 more]; CASP3 [PMID 16946128, 20554909, 26472149, 26867688, 27187980, 30698894 and 10 more]; CASP9 [PMID 19675143, 26867688, 32985769, 34331613, 34718062]; CCL2 [PMID 10359894, 10919993, 17618502, 20026096, 20801209, 21652769 and 4 more]; CCL5 [PMID 10359894, 10919993, 32487172, 34331613]; CDKN2A [PMID 31551408, 34331613]; CRP [PMID 19675143, 34331613]; CSF2 [PMID 10051702, 10645887, 11694458, 17618502, 19460412, 20801209 and 6 more]; CSF3 [PMID 20026096, 34331613]; CXCL1 [PMID 23638009, 25219656, 27377055, 28555929, 31822346, 34331613]; CXCL8 [PMID 10051702, 10359894, 10919993, 15744755, 17450221, 17618502 and 30 more]; CYP1A1 [PMID 18180859, 29724254, 32376357, 34331613]; DNMT1 [PMID 31551408, 34331613]; DNMT3B [PMID 31551408, 34331613]; EP300 [PMID 17395887, 34331613]; EREG [PMID 29703138, 34331613]; ESR1 [PMID 15253042, 34331613]; EZH2 [PMID 31551408, 34331613].
MIR149 changes the state of FGF2 [PMID 31026735, 34331613]; HSPA1A [PMID 19675143, 34331613]; IFNG [PMID 19159656, 28253935, 29202419, 32620109, 34331613]; IL10 [PMID 17618502, 23638009, 26588473, 32620109, 34331613]; IL13 [PMID 32725971, 34331613, 36549504]; IL17A [PMID 31086988, 34331613, 35670047]; IL18 [PMID 17630318, 34331613]; IL1A [PMID 21818627, 23962744, 28341207, 29103985, 34331613]; IL1B [PMID 15744755, 17618502, 18406506, 18700232, 20026096, 20801209 and 18 more]; IL24 [PMID 29703138, 34331613]; IL4 [PMID 19159656, 23618096, 34331613]; IL5 [PMID 26588473, 32725971, 34331613]; IL6 [PMID 11216681, 15744755, 17301066, 17450221, 17618502, 17630318 and 41 more]; IL7 [PMID 20026096, 34331613]; KDM2A [PMID 31551408, 34331613]; LYZ [PMID 31301536, 34331613]; MMP1 [PMID 19337515, 29731195, 34331613]; MMP2 [PMID 26179980, 29559844, 34331613]; MMP9 [PMID 29716632, 34331613, 35247514]; MUC5AC [PMID 29787794, 34331613]; NFKB1 [PMID 16890772, 34331613]; NOTCH1 [PMID 33159583, 34331613]; PARP1 [PMID 27187980, 34331613, 35303175]; PDGFB [PMID 28189646, 34331613]; PTGS2 [PMID 17395887, 34331613].
MIR149 changes the state of PTK2 [PMID 16946128, 17680010, 19573573, 22273695, 24139157, 26989813 and 2 more]; RELA [PMID 16890772, 21665565, 34331613]; TET1 [PMID 31551408, 34331613]; TGFA [PMID 22820758, 24555532, 34331613]; TGFB1 [PMID 11216681, 15744755, 34331613]; TIMP1 [PMID 29716632, 31743964, 34331613]; TNF [PMID 8886760, 10919993, 15613243, 15744755, 16705808, 17301066 and 27 more]; TSLP [PMID 18049884, 31743964, 34331613]; VEGFA [PMID 17630318, 29703138, 31026735, 34331613].
MIR149 controls expression of ARF6 [PMID 28238728]; CCNE2 [PMID 28238728]; TP53 [PMID 28238728].
MIR149 has its expression controlled by PVT1 [PMID 32830409].
MIR149 is affected by 17beta-estradiol [PMID 24877718, 30328349]; Aflatoxin B2 alpha [PMID 30157460]; Arsenic Trioxide [PMID 22072212]; DDT [PMID 22403704]; Platelet Activating Factor [PMID 32830409]; Resveratrol [PMID 23557933]; benzo[a]pyrene [PMID 27901495]; bisphenol A [PMID 22403704, 28238728]; cadmium dichloride [PMID 27510461]; chenodeoxycholic acid [PMID 27174168]; rifampicin [PMID 24552687]; sporidesmin A [PMID 28193462]; valproic acid [PMID 29154799].